Regulon: Rex regulon
Species: Thermotoga sp. RQ2
Database: RegPrecise 3
Biological process: Energy metabolism
Effector: NADH
Regulator family: Rex
Regulator locus tag: TRQ2_0779
Regulog: Rex - Thermotogales
Regulator type: Transcription factor
Regulation mode: repressor
Size: 32 genes in 13 operons
Method: comparative genomics reconstruction; positions are relative to the first gene's start codon

Regulated operons:
Operon TM1420-TM1421-TM1423-hydC-hydB-hydA-rex1
  Site: TaGTGAAAAaTaTaACgt at -51 (score 5)
  TM1420 (TRQ2_1314): Fe-hydrogenase, thioredoxin subunit, 2Fe-2S cluster binding protein
  TM1421 (TRQ2_1315): Fe-hydrogenase, 2Fe-2S iron-sulfur cluster binding protein
  TM1423 (TRQ2_1316): predicted protein serine/threonine phosphatase
  hydC (TRQ2_1317): Fe-hydrogenase, gamma subunit, FeS cluster containing
  hydB (TRQ2_1318): Fe-hydrogenase, beta subunit, FeS cluster, FMN, NAD(P)H dehydrogenase activity
  hydA (TRQ2_1319): Fe-hydrogenase, alpha subunit, FeS cluster, hydrogenase activity
  rex1 (TRQ2_1320): Redox sensitive transcriptional regulator paralog, Rex family
Operon TM0983
  Sites: ATGTTATCATTTTCACAA at -62 (score 4.7); TTGAGATTTTTTTCACAA at -41 (score 5.1)
  TM0983 (TRQ2_1812): conserved hypothetical protein, SirA family
Operon gldA
  Site: TCGTGAAAAATTTAACAA at -52 (score 5.5)
  gldA (TRQ2_0522): Glycerol dehydrogenase (EC 1.1.1.6)
Operon TM1586-gckA
  Site: GAGTAAAATATTTCACAA at -177 (score 4.9)
  TM1586 (TRQ2_1249): Putative oxidoreductase, COG0778
  gckA (TRQ2_1248): D-glycerate 2-kinase (EC 2.7.1.-), GK-II family
Operon sat-hpr
  Site: TAGTTAAAAAAATAACAA at -47 (score 5.1)
  sat (TRQ2_1429): Serine aminotransferase (EC 2.6.5.1)
  hpr (TRQ2_1428): Hydroxypyruvate reductase (EC 1.1.1.81)
Operon adhA
  Sites: GTGAGAAAATTTTCACAA at -85 (score 5); TTGTTATGAAATTCACAA at -61 (score 4.7)
  adhA (TRQ2_0578): Alcohol dehydrogenase (EC 1.1.1.1), Fe-dependent
Operon hycD
  Site: TTGAGAAATTTATCACAA at -54 (score 5.3)
  hycD (TRQ2_0747): NAD-reducing Fe-hydrogenase, subunit HycD (EC 1.12.7.2)
Operon cas6-csx1-cas10-csm2-csm3-csm4-csm5-TM1806
  Site: ATGATAAAATTATCACAA at -40 (score 4.9)
  cas6 (TRQ2_1007): CRISPR/Cas system-associated RAMP superfamily protein Cas6
  csx1 (TRQ2_1008): CRISPR/Cas system-associated protein Csx1
  cas10 (TRQ2_1009): CRISPR/Cas system-associated protein Cas10
  csm2 (TRQ2_1010): CRISPR/Cas system-associated protein Csm2
  csm3 (TRQ2_1011): CRISPR/Cas system-associated RAMP superfamily protein Csm3
  csm4 (TRQ2_1012): CRISPR/Cas system-associated RAMP superfamily protein Csm4
  csm5 (TRQ2_1013): CRISPR/Cas system-associated RAMP superfamily protein Csm5
  TM1806 (TRQ2_1014): hypothetical protein
Operon noxE
  Site: TCGTGAAAAATTTCTCTT at -32 (score 5)
  noxE (TRQ2_0544): NADH oxidase (EC 1.6.99.3)
Operon dnaX
  Site: TAGTTATTTTTTTCACGA at -104 (score 5.1)
  dnaX (TRQ2_0243): DNA polymerase III subunits gamma and tau
Operon TM0179
  Site: TTGTTATAATAGTAACAA at -30 (score 4.6)
  TM0179 (TRQ2_0769): hypothetical protein
Operon hycE-hycF
  Site: TTGTGAAATTTTTGACGA at -30 (score 5.3)
  hycE (TRQ2_0721): NAD-reducing Fe-hydrogenase, subunit HycE (EC 1.12.7.2)
  hycF (TRQ2_0720): NAD-reducing Fe-hydrogenase, subunit HycF (EC 1.12.7.2)
Operon hycA-hycB-hycC-TM0009
  Sites: ATGTGAAAAAAATATCAG at -69 (score 4.3); TTGTGAAAAAATTCCCGA at -44 (score 5)
  hycA (TRQ2_0933): NAD-reducing Fe-hydrogenase, subunit HycA (EC 1.12.7.2)
  hycB (TRQ2_0934): NAD-reducing Fe-hydrogenase, subunit HycB (EC 1.12.7.2)
  hycC (TRQ2_0935): NAD-reducing Fe-hydrogenase, subunit HycC (EC 1.12.7.2)
  TM0009 (TRQ2_0936): rubrerythrin
